Compound: Esmeraldic acid
KEGG compound C12116

[Properties]
- Formula: C30H22N4O5
- Exact mass: 518.159
- Mol weight: 518.5195

[Cross-references]
- PubChem: 14263
- ChEBI: 29580
- NIKKAJI: J1.149.382C
